Compound: 3-Hydroxypropanal
KEGG compound C00969

Properties
Formula: C3H6O2
Exact mass: 74.0368
Mol weight: 74.08

Reactions
Glycerol <=> 3-Hydroxypropanal + H2O (R01047, EC 4.2.1.30)
Propane-1,3-diol + NAD+ <=> 3-Hydroxypropanal + NADH + H+ (R03119, EC 1.1.1.202)

Pathways
Glycerolipid metabolism (map00561)

Cross-references
CAS: 2134-29-4
PubChem: 4219
NIKKAJI: J298.720A
